Reaction: NADH (MNXM10) + H(+) (MNXM1) + 3-Oxoheptadecanoyl Coenzyme A (MNXM744549) = 3-Hydroxyheptadecanoyl Coenzyme A (MNXM744542) + NAD(+) (MNXM8)
Mass and charge balanced.

The same reaction in each source database:
- BiGG: H+ + Nicotinamide adenine dinucleotide - reduced + 3-Oxoheptadecanoyl Coenzyme A = Nicotinamide adenine dinucleotide + 3-Hydroxyheptadecanoyl Coenzyme A

Names: 3-Hydroxyacyl Coenzyme A Dehydrogenase

Source identifiers: BiGG HMR_3180
MetaNetX MNXR158630
